OptFlux repository model iAK692: L-Phenylalanine exchange
Organism: an organism that the file does not name
2 reactions.

1. L-phenylalanine transport via diffusion (extracellular to periplasm)
   L-phenylalanine [cytosol] <=> L-phenylalanine [extra_organism] Closed in the default model.

Boundary reactions, extra_organism, closed by default: L-phenylalanine.